Pathway figure: Metabolic Control of Smoldering Neuroinflammation
Paper: Metabolic Control of Smoldering Neuroinflammation. Luca Peruzzotti-Jametti, et al. Front Immunol. 2021;12:705920. PMC8262770, F1
Candidate Homo sapiens genes, from OCR of the figure and alias matching: P2RY12, TMEM119, HK2, MTOR, HIF1A
Candidate Mus musculus genes, from OCR of the figure and alias matching: P2ry12, Tmem119, Hk2, Mtor, Hif1a

Caption: Glucose metabolism in microglia under homeostatic and inflammatory conditions. Under homeostatic conditions, extracellular glucose is transported into microglial cells through specialized glucose transporters, where it is converted into pyruvate through cytoplasmic glycolysis. Pyruvate is then actively transported across the mitochondrial membrane to drive the TCA cycle. The energy and metabolites produced in the TCA cycle can then support the expression of the homeostatic microglial genes P2ry12 and Tmem119, which facilitate microglial functions of synaptic pruning and immune surveillance. In pro-inflammatory conditions, microglia have a broken TCA cycle and increase the expression of membrane transporters to facilitate the uptake of glucose and glutamine, thus driving enhanced glycolysis and glutaminolysis. Glycolysis is supported by increased expression of the rate-limiting enzymes of glycolysis HK2 and PFKBP3. This leads to the increased generation of lactate and ATP to compensate for the broken TCA cycle, and shunting of metabolites into the pentose phosphate pathway. The increased glycolysis is sustained by the activation of nuclear transcription factors HIF1α and mTOR that support the synthesis and production of cytokines for secretion. Green arrows = homeostatic effects. Red arrows = pro-inflammatory effects. GLUT, glucose transporter; TCA, tricarboxylic acid cycle; GLT, glutamate transporter; HK2, hexokinase 2; PFKBP3, 6-phosphofructo-2-kinase/fructose-2,6-biphosphate-3; HIF1α, hypoxia inducible factor 1 α; ATP, adenosine triphosphate; mTOR, mechanistic target of rapamycin; TNFα, tumor necrosis factor alpha; Il1β, interleukin-1β; Il6, interleukin-6.
